EC 3.5.1.B18: 4-aminobenzoylglutamate hydrolase (BRENDA)
Reaction: release of C-terminal glutamate from 4-aminobenzoylglutamate
Class: Hydrolases > Acting on carbon-nitrogen bonds, other than peptide bonds > In linear amides
Synonyms: p-aminobenzoylglutamate hydrolase, pABAGlu hydrolase, PGH

Protein in Arabidopsis thaliana: ecotype Columbia [Bozzo 2008]
Reaction and mechanism in Arabidopsis thaliana: N2-(4-aminobenzoyl)-L-glutamate + H2O = 4-aminobenzoate + L-glutamate (distinct from carboxypeptidase G, EC 3.4.17.11, and glutamate carboxypeptidase II, EC 3.4.17.21) [Bozzo 2008]
Natural substrates and products in Arabidopsis thaliana: 4-aminobenzoylglutamate + H2O -> 4-aminobenzoic acid + L-glutamate (the enzyme is involved in the folate salvage pathway, overview) [Bozzo 2008]; folic acid + H2O -> pteroic acid + L-glutamate [Bozzo 2008]
Substrates and products in Arabidopsis thaliana: 4-aminobenzoylglutamate + H2O -> 4-aminobenzoic acid + L-glutamate [Bozzo 2008]; the enzyme is distinct from carboxypeptidase G, EC 3.4.17.11, which also shows p-aminobenzoylglutamate hydrolase activity, overview [Bozzo 2008]
Metals and ions in Arabidopsis thaliana: Mn2+ (54% activation at 0.1 mM, metalloenzyme) [Bozzo 2008]; no activation by Zn2+ and Ni2+ [Bozzo 2008]
Inhibitors (-) in Arabidopsis thaliana: 1,10-phenanthroline (25% inhibition at 0.1 mM) [Bozzo 2008]; 8-Hydroxyquinoline-5-sulfonate (complete inhibition at 1 mM) [Bozzo 2008]; Cu2+ (complete inhibition) [Bozzo 2008]; DTNB (25% inhibition at 1 mM) [Bozzo 2008]; DTT (53% inhibition at 1 mM) [Bozzo 2008]; EDTA (21% inhibition at 1 mM) [Bozzo 2008]; folate (substrate inhibition, competitive) [Bozzo 2008]; Hg2+ (complete inhibition) [Bozzo 2008]; the enzyme activity is fairly insensitive to serine, cysteine, and aspartic reagents, but is inhibited by metal chelators [Bozzo 2008]; N,N,N',N'-tetrakis[2-pyridylmethyl]ethylenediamine (i.e. TPEN, 53% inhibition at 0.1 mM) [Bozzo 2008]; pepstatin (25% inhibition at 0.0015 mM) [Bozzo 2008]; PMSF (15% inhibition at 1 mM) [Bozzo 2008]
IC50 in Arabidopsis thaliana: 0.052 mM for folic acid (pH 7.4, 37°C, versus 4-aminobenzoylglutamate) [Bozzo 2008]
KM in Arabidopsis thaliana: kinetics [Bozzo 2008]; 0.37 mM for 4-aminobenzoylglutamate (pH 7.4, 37°C) [Bozzo 2008]
Specific activity in Arabidopsis thaliana: the enzyme shows very low activity and is a rare enzyme [Bozzo 2008]; 0.00029 µmol/min/mg (purified enzyme from roots) [Bozzo 2008]
Source tissue in Arabidopsis thaliana: leaf [Bozzo 2008]; root (in vitro tissue culture, high enzyme level, several fold higher than in leaves) [Bozzo 2008]
Subunits in Arabidopsis thaliana: oligomer [Bozzo 2008]
Molecular weight in Arabidopsis thaliana: 200000 Da (main peak, gel filtration) [Bozzo 2008]
pH optimum in Arabidopsis thaliana: 7.3-7.5 [Bozzo 2008]
pH range in Arabidopsis thaliana: 6.5-8.3 (50% of maximal activity at pH 6.5 and pH 8.3, pH profile) [Bozzo 2008]
Temperature optimum in Arabidopsis thaliana: 37 °C (assay at) [Bozzo 2008]
Purification in Arabidopsis thaliana: native enzyme from 268fold leaves and 86fold from roots by ammonium sulfate fractionation, hydrophobic interaction and anion exchange chromatography, followed by gel filtration, activity loss during purification exceeds 95% [Bozzo 2008]
Names used in Arabidopsis thaliana: p-aminobenzoylglutamate hydrolase [Bozzo 2008]; pABAGlu hydrolase [Bozzo 2008]; PGH [Bozzo 2008]

Protein in Pisum sativum: cv. Laxtons Progress 9 [Bozzo 2008]
Natural substrates and products in Pisum sativum: 4-aminobenzoylglutamate + H2O -> 4-aminobenzoic acid + L-glutamate (the enzyme is involved in the folate salvage pathway, overview) [Bozzo 2008]; folic acid + H2O -> pteroic acid + L-glutamate [Bozzo 2008]
Substrates and products in Pisum sativum: 4-aminobenzoylglutamate + H2O -> 4-aminobenzoic acid + L-glutamate [Bozzo 2008]; the enzyme is distinct from carboxypeptidase G, EC 3.4.17.11, which also shows p-aminobenzoylglutamate hydrolase activity, overview [Bozzo 2008]
Metals and ions in Pisum sativum: metalloenzyme [Bozzo 2008]
Specific activity in Pisum sativum: the enzyme shows very low activity and is a rare enzyme [Bozzo 2008]
Localisation in Pisum sativum: cytosol [Bozzo 2008]; mitochondrion [Bozzo 2008]; no activity in chloroplasts, the enzyme is probably also partially located in vacuoles [Bozzo 2008]
Source tissue in Pisum sativum: leaf [Bozzo 2008]; mesophyll [Bozzo 2008]; root (high enzyme level, several fold higher than in leaves) [Bozzo 2008]
pH optimum in Pisum sativum: 7.4 (assay at) [Bozzo 2008]
Temperature optimum in Pisum sativum: 37 °C (assay at) [Bozzo 2008]
Names used in Pisum sativum: p-aminobenzoylglutamate hydrolase [Bozzo 2008]; pABAGlu hydrolase [Bozzo 2008]; PGH [Bozzo 2008]

Protein in Solanum lycopersicum: cv. Micro-Tom [Bozzo 2008]
Natural substrates and products in Solanum lycopersicum: 4-aminobenzoylglutamate + H2O -> 4-aminobenzoic acid + L-glutamate (the enzyme is involved in the folate salvage pathway, overview) [Bozzo 2008]; folic acid + H2O -> pteroic acid + L-glutamate [Bozzo 2008]
Substrates and products in Solanum lycopersicum: 4-aminobenzoylglutamate + H2O -> 4-aminobenzoic acid + L-glutamate [Bozzo 2008]; the enzyme is distinct from carboxypeptidase G, EC 3.4.17.11, which also shows p-aminobenzoylglutamate hydrolase activity, overview [Bozzo 2008]
Metals and ions in Solanum lycopersicum: metalloenzyme [Bozzo 2008]
Specific activity in Solanum lycopersicum: the enzyme shows very low activity and is a rare enzyme [Bozzo 2008]
Source tissue in Solanum lycopersicum: fruit [Bozzo 2008]; leaf [Bozzo 2008]; root (high enzyme level, several fold higher than in leaves) [Bozzo 2008]
pH optimum in Solanum lycopersicum: 7.4 (assay at) [Bozzo 2008]
Temperature optimum in Solanum lycopersicum: 37 °C (assay at) [Bozzo 2008]
Names used in Solanum lycopersicum: p-aminobenzoylglutamate hydrolase [Bozzo 2008]; pABAGlu hydrolase [Bozzo 2008]; PGH [Bozzo 2008]

Protein in Spinacia oleracea: studied in [Bozzo 2008]
Natural substrates and products in Spinacia oleracea: 4-aminobenzoylglutamate + H2O -> 4-aminobenzoic acid + L-glutamate (the enzyme is involved in the folate salvage pathway, overview) [Bozzo 2008]; folic acid + H2O -> pteroic acid + L-glutamate [Bozzo 2008]
Substrates and products in Spinacia oleracea: 4-aminobenzoylglutamate + H2O -> 4-aminobenzoic acid + L-glutamate [Bozzo 2008]; the enzyme is distinct from carboxypeptidase G, EC 3.4.17.11, which also shows p-aminobenzoylglutamate hydrolase activity, overview [Bozzo 2008]
Metals and ions in Spinacia oleracea: metalloenzyme [Bozzo 2008]
Specific activity in Spinacia oleracea: the enzyme shows very low activity and is a rare enzyme [Bozzo 2008]
Source tissue in Spinacia oleracea: leaf [Bozzo 2008]; root (high enzyme level, several fold higher than in leaves) [Bozzo 2008]
pH optimum in Spinacia oleracea: 7.4 (assay at) [Bozzo 2008]
Temperature optimum in Spinacia oleracea: 37 °C (assay at) [Bozzo 2008]
Names used in Spinacia oleracea: p-aminobenzoylglutamate hydrolase [Bozzo 2008]; pABAGlu hydrolase [Bozzo 2008]; PGH [Bozzo 2008]

Protein in Zea mays: cv. NK508 [Bozzo 2008]
Natural substrates and products in Zea mays: 4-aminobenzoylglutamate + H2O -> 4-aminobenzoic acid + L-glutamate (the enzyme is involved in the folate salvage pathway, overview) [Bozzo 2008]; folic acid + H2O -> pteroic acid + L-glutamate [Bozzo 2008]
Substrates and products in Zea mays: 4-aminobenzoylglutamate + H2O -> 4-aminobenzoic acid + L-glutamate [Bozzo 2008]; the enzyme is distinct from carboxypeptidase G, EC 3.4.17.11, which also shows p-aminobenzoylglutamate hydrolase activity, overview [Bozzo 2008]
Metals and ions in Zea mays: metalloenzyme [Bozzo 2008]
Specific activity in Zea mays: the enzyme shows very low activity and is a rare enzyme [Bozzo 2008]
Source tissue in Zea mays: leaf [Bozzo 2008]; root (high enzyme level, several fold higher than in leaves) [Bozzo 2008]
pH optimum in Zea mays: 7.4 (assay at) [Bozzo 2008]
Temperature optimum in Zea mays: 37 °C (assay at) [Bozzo 2008]
Names used in Zea mays: p-aminobenzoylglutamate hydrolase [Bozzo 2008]; pABAGlu hydrolase [Bozzo 2008]; PGH [Bozzo 2008]

References:
[Bozzo 2008] Bozzo, G.G.; Basset, G.J.; Naponelli, V.; Noiriel, A.; Gregory, J.F.; Hanson, A.D. Characterization of the folate salvage enzyme p-aminobenzoylglutamate hydrolase in plants (2008), Phytochemistry, 69, 29-37.